fat-7, Protein FAT-7 (Caenorhabditis elegans)
=============================================

Lipid-related gene in the LIPID MAPS Proteome Database (LMP008011). Gene ID 179100. UniProt G5EGH6.

Synonyms: CELE_F10D2.9
Alternate names: Protein FAT-7
EC Number: 1.14.19.-
Function: Delta(9)-fatty-acid desaturase that acts preferentially on stearoyl-CoA. Also acts on vaccenyl-coA, heptadecanyol-CoA, and palmitoyl-CoA. {ECO:0000269 PubMed:10872837, ECO:0000269 PubMed:16839188}.
Similarity: Belongs to the fatty acid desaturase family. {ECO:0000305}.
Subcellular Location: Membrane {ECO:0000305}; Multi-pass membrane protein {ECO:0000305}.
KEGG pathways: Biosynthesis of unsaturated fatty acids; Fatty acid metabolism
GO function: stearoyl-CoA 9-desaturase activity (IDA)
GO process: fatty acid biosynthetic process (IDA); multicellular organismal development (IGI)
GO component: endoplasmic reticulum membrane (TAS); integral component of membrane (IEA)
Domains: Fatty acid desaturase, type 1; Fatty acid desaturase, type 1, core